Pathway figure: ME reaction
Paper: Escherichia coli Malic Enzymes: Two Isoforms with Substantial Differences in Kinetic Properties, Metabolic Regulation, and Structure . Federico P. Bologna, et al. J Bacteriol. 2007 Aug;189(16):5937-5946. PMC1952036, F1
Automatic matches of the figure's words to Homo sapiens gene names (unchecked): PTCRA, PAEP, ME2

Caption: (A) ME reaction. ME catalyzes the oxidative decarboxylation of the C4 dicarboxylic acid malate to the C3 acid pyruvate and CO2. Depending on the type of ME, NAD or NADP is used. A metal ion cofactor is essential for the reaction. (B) The PEP-pyruvate-OAA node and its connection with glycolysis/gluconeogenesis and acetate activation. ME (SfcA and/or MaeB) in combination with PEP synthetase (PpsA) allows the formation of PEP, the direct precursor for gluconeogenesis, from TCA intermediates. Alternatively, PCK (PckA) can also direct C4 intermediates to PEP. The conversion of PEP to pyruvate, an essential step in glycolysis, is catalyzed by pyruvate kinase (PykA or PykF). Also shown is the activation of acetate, which involves two possible pathways. One is catalyzed by the AMP-forming acetyl-CoA synthetase (ACS), and an alternative pathway uses acetate kinase (AcKA) in combination with PTA.
